EC 1.1.1.224: mannose-6-phosphate 6-reductase (BRENDA)
Synonyms: 6-phosphomannose reductase, CaM6PR, M6PR, mannose 6 phosphate reductase, mannose 6-phosphate reductase, mannose-6-phosphate reductase, NADP-dependent mannose-6-P:mannitol-1-P oxidoreductase, NADPH-dependent M6P reductase, NADPH-dependent mannose 6-phosphate reductase, NADPH-mannose-6-P reductase
MetaCyc pathways: mannitol biosynthesis

Protein in Apium graveolens: celery [Rumpho 1983, Zhifang 2003]; celery; cv. Giant Pascal [Loescher 1992, Everard 1993, Everard 1997]; celery; cv. dulce [Stoop 1994]; studied in [Sickler 2007, Song 2010]; m6pr (P92923) [Chan 2011]
Natural substrates and products in Apium graveolens: D-mannose 6-phosphate + NADPH -> ? (involved in the biosynthesis of mannitol in celery (Apium graveolens) leaves) [Rumpho 1983]; D-mannose 6-phosphate + NADPH -> D-mannitol 1-phosphate + NADP+ [Zhifang 2003]
Substrates and products in Apium graveolens: D-mannose 6-phosphate + NADPH <=> D-mannitol 1-phosphate + NADP+ [Rumpho 1983, Loescher 1992]; D-mannose 6-phosphate + NADPH -> D-mannitol 1-phosphate + NADP+ [Stoop 1994, Everard 1997]
Cofactors in Apium graveolens: NADPH [Rumpho 1983, Stoop 1994, Everard 1997]; NADP+ (NAD+ partially (8% activity) substitutes for NADP+ in oxidizing mannitol 1-phosphate) [Loescher 1992]; NADPH (NADH cannot replace NADPH in reducing mannose 6-phosphate) [Loescher 1992]
Inhibitors (-) in Apium graveolens: NaCl (47% reduction by 100 mM) [Loescher 1992]
KM in Apium graveolens: 15.8 mM for D-mannose 6-phosphate [Loescher 1992]; 45 mM for D-mannitol 1-phosphate [Loescher 1992]; 0.0021 mM for NADPH (enzyme purified from leaves) [Everard 1997]; 0.0062 mM for NADPH (recombinant enzyme) [Everard 1997]; 10.1 mM for D-mannose 6-phosphate (recombinant enzyme) [Everard 1997]; 13.6 mM for D-mannose 6-phosphate (enzyme purified from leaves) [Everard 1997]
Specific activity in Apium graveolens: 16.4 micromol per mg chorophyll and h in protoplast extract, 35.9 micromol per mg chorophyll and h in whole leaf extract [Rumpho 1983]; 0.053 µmol/min/mg [Loescher 1992]; 3.76 µmol/min/mg (purified from leaves) [Loescher 1992]; measurement of activity during leaf development [Everard 1997]; 3.93 µmol/min/mg (purified recombinant enzyme) [Everard 1997]
Localisation in Apium graveolens: cytoplasm (by differential and sucrose density gradient centrifugation) [Rumpho 1983]; protoplast [Rumpho 1983, Loescher 1992]; cytoplasm [Loescher 1992]; cytoplasm (by immunocytochemistry) [Everard 1993]; nucleus (by immunocytochemistry) [Everard 1993]
Source tissue in Apium graveolens: leaf [Rumpho 1983, Loescher 1992, Everard 1993, Everard 1997]; leaf (mature leaf) [Stoop 1994]; no activity in sink tissue, i.e. young root, young petiole, young leaf and mature petiole [Stoop 1994, Everard 1997]; bundle sheath (by immunocytochemistry) [Everard 1993]; mesophyll (by immunocytochemistry) [Everard 1993]; cotyledon (21-d old, low activity) [Everard 1997]; flower (low activity) [Everard 1997]
Variants in Apium graveolens: recombinant expression under control of the CaMV35S promotor in transgenic Arabidopsis thaliana cv. LB4404 plants induces de novo mannitol and glucose-mannitol production and enhances salt tolerance in the transgenic plants, cytoplasmic localization of the recombinant enzyme, overview [Zhifang 2003]; expression of mannose 6-phosphate 6-reductase in Arabidopsis thaliana results in mannitol producing plants that grow normally in the absence of stress, but show enhanced tolerance to presence of 0.1 or 0.2 mM NaCl than wild-type [Sickler 2007]
Subunits in Apium graveolens: dimer (2 * 35000, SDS-PAGE) [Loescher 1992]; dimer (2 * 35000, calculated from cDNA sequence) [Everard 1997]
Molecular weight in Apium graveolens: 35000 Da (2 * 35000, SDS-PAGE) [Loescher 1992]; 53000 Da (gel filtration with Superose 12) [Loescher 1992]; 58000 Da (gel filtration with Sephacryl S-200) [Loescher 1992]; 35000 Da (2 * 35000, calculated from cDNA sequence) [Everard 1997]
pH optimum in Apium graveolens: 7.5 (D-mannose 6-phosphate) [Loescher 1992]; 8.5 (D-mannitol 1-phosphate) [Loescher 1992]
pH range in Apium graveolens: 6-9 (inactivated at pH below 6) [Loescher 1992]
Temperature optimum in Apium graveolens: 25 °C (assay at) [Rumpho 1983]
pH stability in Apium graveolens: 6-9 [Loescher 1992]
Stability in Apium graveolens: degassed buffers stabilize [Loescher 1992]; DTT stabilizes [Loescher 1992]
Storage in Apium graveolens: -21°C, 50% activity retained after 1 month [Loescher 1992]; 4°C, lyophilized active fractions stable for several months [Loescher 1992]
Oxidation stability in Apium graveolens: DTT stabilizes [Loescher 1992]
Cloning in Apium graveolens: expression in Arabidopsis thaliana [Sickler 2007]; expression in transgenic Arabidopsis thaliana plants, the transformed plants show reduced salt injury, less inhibition of vegetative growth, and increased seed production, thus increased salt tolerance, relative to the wild-type plants. When treated with 200 mM NaCl, transformants produce no seeds, but do bolt, and exhibit less chlorosis/necrosis and greater survival and dry weights than the wild-type. Without salt there are no M6PR effects on growth or phenotype, but expression levels of 2272 genes are altered, e.g upregulation of ABA receptor genes, PYL4, PYL5, and PYL6, and downregulation of protein phosphatase 2C genes, ABI1 and ABI2, overview [Chan 2011]
Purification in Apium graveolens: purification of recombinant enzyme [Everard 1997]
Application in Apium graveolens: agriculture (transformation of mannose-6-phosphate reductase gene into Arabidopsis and tobacco using Agrobacterium tumefaciens-mediated transformation. Mannose-6-phosphate reductase can act as a selectable marker gene in either a positive or a negative selection mode depending on the plant species. On medium containing 2 g/l mannose, transgenic seeds germinate, whereas wild type seeds did not. Mannose at 30 g/l blanches leaf explants from all 29 transgenic tobacco events with mannose-6-phosphate reductase. In contrast, 30 g/l mannose does not inhibit shoot regeneration from leaf explants of wild-type or transgenic plants with either an antisense mannose-6-phosphate reductase or a plasmid control. Mannose at 30 g/l inhibits seed germination of transgenic tobacco seeds with mannose-6-phosphate reductase but not that of wild-type or transgenic tobacco with either the antisense mannose-6-phosphate reductase or the plasmid control) [Song 2010]
Names used in Apium graveolens: M6PR [Zhifang 2003, Chan 2011]; mannose 6-phosphate reductase [Zhifang 2003]; mannose-6-phosphate reductase [Chan 2011]

Protein in Phelipanche ramosa: broomrape [Robert 1999a, Robert 1999b]; broomrape; parasitic broomrape on tomato roots [Delavault 2002]
Natural substrates and products in Phelipanche ramosa: D-mannitol 1-phosphate + NADP+ -> D-mannose 6-phosphate + NADPH + H+ (key enzyme in mannitol production in the parasite) [Delavault 2002]; D-mannose 6-phosphate + NADPH -> ? (key enzyme in mannitol production in higher plants) [Delavault 2002]
Substrates and products in Phelipanche ramosa: D-mannose 6-phosphate + NADPH -> D-mannitol 1-phosphate + NADP+ [Robert 1999a, Robert 1999b, Delavault 2002]; 2-deoxy-D-glucose 6-phosphate + NADPH -> ? [Robert 1999b]; D-mannitol 1-phosphate + NADP+ -> D-mannose 6-phosphate + NADPH + H+ [Delavault 2002]
Cofactors in Phelipanche ramosa: NADH (5% activity compared to NADPH) [Robert 1999a]; NADPH [Robert 1999a, Robert 1999b, Delavault 2002]; NADP+ [Delavault 2002]
Inhibitors (-) in Phelipanche ramosa: overview over substrate and product analogues [Robert 1999b]
KM in Phelipanche ramosa: 0.0698 mM for NADPH (enzyme purified from flowering spikes) [Robert 1999a]; 8.6 mM for D-mannose 6-phosphate (enzyme purified from flowering spikes) [Robert 1999a]
Specific activity in Phelipanche ramosa: 0.014 µmol/min/mg (crude extract from flowering spikes) [Robert 1999a]; measurement of activity during plant development [Delavault 2002]; 0.00822 µmol/min/mg (crude extract from expression in Escherichia coli) [Delavault 2002]; 0.12 µmol/min/mg (in tubercle) [Delavault 2002]
Source tissue in Phelipanche ramosa: spike (flowering) [Robert 1999a, Robert 1999b]; overview over different developmental stages [Delavault 2002]; constitutive gene expression during different developmental stages, e.g. germination and procaulome growth, of the parasite attached to tomato roots, high activity during tubercle enlargement and crown root formation [Delavault 2002]; root [Delavault 2002]; seed [Delavault 2002]; shoot [Delavault 2002]
Subunits in Phelipanche ramosa: monomer (1* 39000, SDS-PAGE) [Robert 1999a]; monomer (1 * 37000, SDS-PAGE of recombinant enzyme) [Delavault 2002]
Molecular weight in Phelipanche ramosa: 27000 Da (gel filtration with Sephacryl S-200) [Robert 1999a]; 35000 Da (theoretical molecular weight, calculated from cDNA sequence) [Delavault 2002]; 37000 Da (1 * 37000, SDS-PAGE of recombinant enzyme) [Delavault 2002]
pH optimum in Phelipanche ramosa: 7 [Robert 1999a]
Temperature optimum in Phelipanche ramosa: 45 °C [Robert 1999a]
pH stability in Phelipanche ramosa: rapid decrease in the range of basic pH values [Robert 1999a]
Cloning in Phelipanche ramosa: single gene, constitutive, DNA sequence determination and analysis, expression in Escherichia coli [Delavault 2002]
Purification in Phelipanche ramosa: purification of recombinant enzyme [Delavault 2002]
Application in Phelipanche ramosa: agriculture (enzyme is a target for herbizide treatment) [Delavault 2002]
Names used in Phelipanche ramosa: M6PR [Delavault 2002]; mannose 6-phosphate reductase [Delavault 2002]

Protein in Striga hermonthica: witchweed [Robert 1999a]
Substrates and products in Striga hermonthica: D-mannose 6-phosphate + NADPH -> D-mannitol 1-phosphate + NADP+ [Robert 1999a]
Cofactors in Striga hermonthica: NADH (10% of activity compared to NADPH) [Robert 1999a]; NADPH [Robert 1999a]
KM in Striga hermonthica: 0.0102 mM for NADPH (enzyme purified from leaves) [Robert 1999a]; 5.9 mM for D-mannose 6-phosphate (enzyme purified from leaves) [Robert 1999a]
Specific activity in Striga hermonthica: 0.008 µmol/min/mg (crude extract from mature leaves) [Robert 1999a]
Source tissue in Striga hermonthica: leaf [Robert 1999a]
Subunits in Striga hermonthica: monomer (1* 39000, SDS-PAGE) [Robert 1999a]
Molecular weight in Striga hermonthica: 33000 Da (gel filtration with Sephacryl S-200) [Robert 1999a]
pH optimum in Striga hermonthica: 7 [Robert 1999a]
Temperature optimum in Striga hermonthica: 35 °C [Robert 1999a]
Temperature range in Striga hermonthica: 25-45 °C (75% of maximal activity) [Robert 1999a]
pH stability in Striga hermonthica: rapid decrease in the range of basic pH values [Robert 1999a]

Protein in Phelipanche aegyptiaca: studied in [Aly 2009]
Substrates and products in Phelipanche aegyptiaca: D-mannose 6-phosphate + NADPH + H+ -> D-mannitol 1-phosphate + NADP+ [Aly 2009]
Inhibitors (-) in Phelipanche aegyptiaca: siRNA (transformed tomato plants containing siRNA from the M6PR of Orobanche aegyptiaca show normal growth and development, accumulation of M6PR siRNA in transgenic tomatoes correlates with decreased levels of M6PR mRNA. Amount of endogenous M6PR mRNA in the tubercles and underground shoots of Orobanche aegyptiaca grown on transgenic host plants is reduced by 60%-80%. Concomitant with M6PR mRNA suppression, there is a significant decrease in mannitol level and a significant increase in the percentage of dead Orobanche aegyptiaca tubercles on the transgenic host plants. Detection of mir390, which is involved with cytoplasmic dsRNA processing, indicates to the existence of gene-silencing mechanisms in Orobanche spp. Gene silencing mechanisms are probably involved with the production of decreased levels of M6PR mRNA in the parasites grown on the transformed tomato lines) [Aly 2009]
Source tissue in Phelipanche aegyptiaca: root tubercle [Aly 2009]; shoot (underground) [Aly 2009]
Cloning in Phelipanche aegyptiaca: transgenic tomato plants bearing a gene construct containing a specific 277-bp fragment from M6PR-mRNA, in an inverted-repeat configuration. Eight independent lines containing the M6PR-silencing inverted-repeat construct pBin-IR-M6PR construct are regenerated [Aly 2009]
Names used in Phelipanche aegyptiaca: M6PR [Aly 2009]; mannose 6-phosphate reductase [Aly 2009]

Protein in Ligustrum vulgare: privet [Loescher 1992]
Substrates and products in Ligustrum vulgare: D-mannose 6-phosphate + NADPH <=> D-mannitol 1-phosphate + NADP+ (no activity with D-fructose 6-phosphate, D-glucose 6-phosphate, D-fructose 1-phosphate, D-mannose 1-phosphate, D-mannose) [Loescher 1992]
Cofactors in Ligustrum vulgare: NADP+ (NAD+ partially (8% activity) substitutes for NADP+ in oxidizing mannitol 1-phosphate) [Loescher 1992]; NADPH (NADH cannot replace NADPH in reducing mannose 6-phosphate) [Loescher 1992]
Localisation in Ligustrum vulgare: cytoplasm [Loescher 1992]; protoplast [Loescher 1992]
Source tissue in Ligustrum vulgare: shoot [Loescher 1992]

Protein in Coffea arabica: cvs. RUBI MG 1192 (Mundo Novo x Catuai) and IAPAR 59 (Villa Sarchi x Timor hibrid HT832/2) [Freire 2013]
Expression in Coffea arabica: up-regulated (the CaM6FR gene shows higher expression with drought stress in the Coffea arabica IAPAR59 cultivar and in the Coffea canephora clone 14 (considered as drought tolerant), than in the Coffea arabica RUBI MG 1192 cultivar) [Freire 2013]
Source tissue in Coffea arabica: leaf (enzyme expression profiles in leaves of different cultivars, overview) [Freire 2013]
Cloning in Coffea arabica: gene CaM6PR, genotyping, quantitative real-time PCR enzyme expression analysis in different cultivars [Freire 2013]
Names used in Coffea arabica: CaM6PR [Freire 2013]; mannose 6 phosphate reductase [Freire 2013]

Protein in no activity in Arabidopsis thaliana: studied in [Zhifang 2003]

References:
[Rumpho 1983] Rumpho, M.E.; Edwards, G.E.; Loescher, W.H. A pathway for photosynthetic carbon flow to mannitol in celery leaves (1983), Plant Physiol., 73, 869-873.
[Loescher 1992] Loescher, W.H.; Tyson, R.H.; Everard, J.D.; Redgewell, J.; Bieleski, R.L. Mannitol synthesis in higher plants. Evidence for the role and characterization of a NADPH-dependent mannose 6-phosphate reductase (1992), Plant Physiol., 98, 1396-1402.
[Stoop 1994] Stoop, J.M.H.; Pharr, D.M. Mannitol metabolism in celery stressed by excess macronutrients (1994), Plant Physiol., 106, 503-511.
[Everard 1993] Everard, J.D.; Franceschi, V.R.; Loescher, W.H. Mannose-6-phosphate reductase, a key enzyme in photoassimilate partitioning, is abundant and located in the cytosol of photosynthetically active cells of celery (Apium graveolens L.) source leaves (1993), Plant Physiol., 102, 345-356.
[Everard 1997] Everard, J.D.; Cantini, C.; Grumet, R.; Plummer, J.; Loescher, W.H. Molecular cloning of mannose-6-phosphate reductase and its developmental expression in celery (1997), Plant Physiol., 113, 1427-1435.
[Robert 1999a] Robert, S.; Simier, P.; Fer, A. Purification and characterization of mannose 6-phosphate reductase, a potential target for the control of Striga hermonthica and Orobanche ramosa (1999), Aust. J. Plant Physiol., 26, 233-237.
[Robert 1999b] Robert, S.; Dubreuil, D.; Simier, P.; Pradere, J.P.; Fer, A. Inhibition studies on mannose 6-phosphate reductase purified from Orobanche ramosa (1999), Carbohydr. Lett., 3, 231-238.
[Delavault 2002] Delavault, P.; Simier, P.; Thoiron, S.; Veronesi, C.; Fer, A.; Thalouarn, P. Isolation of mannose 6-phosphate reductase cDNA, changes in enzyme activity and mannitol content in broomrape (Orobanche ramosa) parasitic on tomato roots (2002), Physiol. Plant., 115, 48-55.
[Zhifang 2003] Zhifang, G.; Loescher, W.H. Expression of a celery mannose 6-phosphate reductase in Arabidopsis thaliana enhances salt tolerance and induces biosynthesis of both mannitol and a glucosyl-mannitol dimer (2003), Plant Cell Environ., 26, 275-283.
[Sickler 2007] Sickler, C.M.; Edwards, G.E.; Kiirats, O.; Gao, Z.; Loescher, W. Response of mannitol-producing Arabidopsis thaliana to abiotic stress (2007), Funct. Plant Biol., 34, 382-391.
[Aly 2009] Aly, R.; Cholakh, H.; Joel, D.M.; Leibman, D.; Steinitz, B.; Zelcer, A.; Naglis, A.; Yarden, O.; Gal-On, A. Gene silencing of mannose 6-phosphate reductase in the parasitic weed Orobanche aegyptiaca through the production of homologous dsRNA sequences in the host plant (2009), Plant Biotechnol. J., 7, 487-498.
[Song 2010] Song, G.Q.; Sink, K.C.; Ma, Y.; Herlache, T.; Hancock, J.F.; Loescher, W.H. A novel mannose-based selection system for plant transformation using celery mannose-6-phosphate reductase gene (2010), Plant Cell Rep., 29, 163-172.
[Chan 2011] Chan, Z.; Grumet, R.; Loescher, W. Global gene expression analysis of transgenic, mannitol-producing, and salt-tolerant Arabidopsis thaliana indicates widespread changes in abiotic and biotic stress-related genes (2011), J. Exp. Bot., 62, 4787-4803.
[Freire 2013] Freire, L.; Marraccini, P.; Rodrigues, G.; Andrade, A. Analysis of the mannose 6 phosphate reductase gene expression in coffee trees submitted to water deficit (2013), Coffee Sci., 8, 17-23.